(-)-(betaR)-MPHPV (cpd23121) in ModelSEED biochemistry

formula C17H18O6, charge 0, mass 318.0; SMILES COc1cc(C(=O)[C@@H](CO)Oc2ccccc2OC)ccc1O; InChIKey BUJCVBRLTBAYCW-MRXNPFEDSA-N

Synonyms: (-)-(betaR)-alpha-(2-methoxyphenoxy)-beta-hydroxypropiovanillone; (2R)-3-hydroxy-1-(4-hydroxy-3-methoxyphenyl)-2-(2-methoxyphenoxy)propan-1-one; MPHPV II

MetaCyc CPD-11872

Formed in:
- NAD + (-)-(alphaS,betaR)-GGE <=> NADH + H+ + (-)-(betaR)-MPHPV (rxn21202)
- NAD + (-)-(alphaR,betaR)-GGE <=> NADH + H+ + (-)-(betaR)-MPHPV (rxn21204)
Consumed in:
- GSH + (-)-(betaR)-MPHPV <=> Guaiacol + GS-HPV I (rxn21207)